4-O-(D-ribitylphospho)-di[(2R)-1-glycerophospho]-N-acetyl-beta-D-mannosaminyl-(1->4)-N-acetyl-alpha-D-glucosaminyl-diphospho-ditrans,octacis-undecaprenol (cpd33825) in ModelSEED biochemistry

formula C82H138N2O34P5, charge -5, mass 1850.854; SMILES CC(=O)N[C@@H]1[C@H](OC2[C@@H](CO)O[C@H](OP(=O)([O-])OP(=O)([O-])OC/C=C(/C)CC/C=C(/C)CC/C=C(/C)CC/C=C(/C)CC/C=C(/C)CC/C=C(/C)CC/C=C(/C)CC/C=C(/C)CC/C=C(\C)CC/C=C(\C)CCC=C(C)C)[C@H](NC(C)=O)[C@H]2O)O[C@H](CO)[C@@H](OP(=O)([O-])OC[C@H](O)COP(=O)([O-])OC[C@H](O)COP(=O)([O-])OC[C@@H](O)[C@@H](O)[C@@H](O)CO)[C@@H]1O; InChIKey WAOFXEGPSUNZBC-ZKVXEVJHSA-I

Synonyms: Rib-ol-P-Gro-P-Gro-P-ManNAc-GlcNAc-PP-undecaprenol

MetaCyc CPD-19302

Formed in:
- CDP-ribitol + 4-O-[(2R)-glycerophospho]2-N-acetyl-beta-D-mannosaminyl-(1->4)-N-acetyl-alpha-D-glucosaminyl-diphospho-ditrans,octacis-undecaprenol <=> CMP + H+ + 4-O-(D-ribitylphospho)-di[(2R)-1-glycerophospho]-N-acetyl-beta-D-mannosaminyl-(1->4)-N-acetyl-alpha-D-glucosaminyl-diphospho-ditrans,octacis-undecaprenol (rxn45057)
Consumed in:
- 2 CDP-ribitol + 4-O-(D-ribitylphospho)-di[(2R)-1-glycerophospho]-N-acetyl-beta-D-mannosaminyl-(1->4)-N-acetyl-alpha-D-glucosaminyl-diphospho-ditrans,octacis-undecaprenol <=> 2 CMP + 2 H+ + CPD-19303 (rxn45704)
- CDP-ribitol + 4-O-(D-ribitylphospho)-di[(2R)-1-glycerophospho]-N-acetyl-beta-D-mannosaminyl-(1->4)-N-acetyl-alpha-D-glucosaminyl-diphospho-ditrans,octacis-undecaprenol <=> CMP + H+ + CPD-19303 (rxn60308)